7-cyano-7-deazaguanine biosynthesis in Streptococcus thermophilus (strain ATCC BAA-250 / LMG 18311)

Class: Purine metabolism

Member: 7-cyano-7-deazaguanine synthase, gene queC (stu0825), UniProt Q5M4S5, EC 6.3.4.20
  7-carboxy-7-carbaguanine + NH4(+) + 2 ATP => 7-cyano-7-carbaguanine + 2 AMP + 2 diphosphate + 2 H(+) [RHEA:27982]
  7-carboxy-7-carbaguanine + ATP + H(+) => 7-carboxyadenylyl-7-carbaguanine + diphosphate [RHEA:85175]
  7-carboxyadenylyl-7-carbaguanine + NH4(+) => 7-amido-7-carbaguanine + AMP + 2 H(+) [RHEA:85179]
  7-amido-7-carbaguanine + ATP => 7-iminomethyladenylyl-7-carbaguanine + diphosphate [RHEA:85183]
  7-iminomethyladenylyl-7-carbaguanine => 7-cyano-7-carbaguanine + AMP + H(+) [RHEA:85187]
  Cofactors: Zn(2+)
  Evidence for the pathway: by sequence model
